3-phospho-D-glycerate 1,2-phosphomutase
KEGG reaction R01662

## Equation
3-Phospho-D-glyceroyl phosphate <=> 2,3-Bisphospho-D-glycerate

## Compounds
- 3-Phospho-D-glyceroyl phosphate (C00236, C3H8O10P2)
- 2,3-Bisphospho-D-glycerate (C01159, C3H8O10P2)

## Substrate-product pairs
- 3-Phospho-D-glyceroyl phosphate / 2,3-Bisphospho-D-glycerate (RC00579)

## Pathways
- Glycolysis / Gluconeogenesis (map00010)
- Metabolic pathways (map01100)

## Enzymes
- bisphosphoglycerate mutase (EC 5.4.2.4)

## Orthologs
- bisphosphoglycerate/phosphoglycerate mutase (BPGM, K01837): human BPGM

## Cross-references
- RHEA: 17768
